DNAJA4: pathway-derived functional interactions
Reactome functional interaction network. Organism: Homo sapiens.

- DNAJA4 acts on and is acted on by [activation, catalysis, same complex, shared input] HSPA1B, HSPA8.
- DNAJA4 acts on and is acted on by [catalysis, shared input] DNAJA1, DNAJA2.
- DNAJA4 is functionally linked, without direction, to [shared input] HSP90AA1, HSP90AB1, STIP1.